Cortisol and 11β-(OH) testosterone decreased leads to Decreased,  plasma 11-ketotestosterone level
Key event relationship 2277, AOP-Wiki
Upstream event: Cortisol and 11β-(OH) testosterone decreased
Downstream event: Decreased,  plasma 11-ketotestosterone level

Part of:
- Inhibition of 11β-hydroxylase leading to decresed population trajectory (AOP 349)